Equation: L-tyrosyl-[protein] + ATP = O-(5'-adenylyl)-L-tyrosyl-[protein] + diphosphate
Left side:
- L-tyrosyl-[protein]: GENERIC:10136; reactive part L-tyrosine residue (CHEBI:46858)
- ATP [ATP(4−)]: CHEBI:30616; formula C10H12N5O13P3, charge -4; SMILES Nc1ncnc2c1ncn2[C@@H]1O[C@H](COP(=O)([O-])OP(=O)([O-])OP(=O)([O-])[O-])[C@@H](O)[C@H]1O
Right side:
- O-(5'-adenylyl)-L-tyrosyl-[protein]: GENERIC:13846; reactive part L-tyrosine-O-adenyl residue (CHEBI:83624)
- diphosphate [diphosphate(3−)]: CHEBI:33019; formula HO7P2, charge -3; SMILES O=P([O-])([O-])OP(=O)([O-])O
Reaction SMILES (left to right): *N[C@@H](CC1=CC=C(O)C=C1)C(*)=O.NC1=NC=NC2=C1N=CN2[C@@H]1O[C@H](COP(=O)([O-])OP(=O)([O-])OP(=O)([O-])[O-])[C@@H](O)[C@H]1O>>*N[C@@H](CC1=CC=C(OP(=O)([O-])OC[C@H]2O[C@@H](N3/C=N\C4=C(N)N=CN=C43)[C@H](O)[C@@H]2O)C=C1)C(*)=O.O=P([O-])([O-])OP(=O)([O-])O
Status: approved, chemically balanced.
General form of 1 reaction(s):
- [glutamine synthetase]-L-tyrosine + ATP = [glutamine synthetase]-O(4)-(5'-adenylyl)-L-tyrosine + diphosphate (RHEA:18589)

Enzymes curated in Swiss-Prot (309 proteins, 291 organisms):
- Aphanizomenon flos-aquae (strain 2012/KM1/D3): mntA (A0A0B0QJN8; experimental; PMID:33290744)
- Bartonella henselae (strain ATCC 49882 / DSM 28221 / CCUG 30454 / Houston 1) (Rochalimaea henselae): bepA (Q6G2A9; experimental; PMID:21213248)
- Bartonella schoenbuchensis (strain DSM 13525 / NCTC 13165 / R1): vbhT (E6Z0R3; experimental; PMID:22266942, PMID:23738009)
- Escherichia coli (strain K12): fic (P20605); selO (P77649; physiological direction left-to-right; experimental; PMID:30270044)
- Histophilus somni (strain 2336) (Haemophilus somnus): ibpA (Q06277; experimental; PMID:19362538, PMID:20622875)
- Homo sapiens (Human): FICD (Q9BVA6; experimental; PMID:19362538); SELENOO (Q9BVL4; physiological direction left-to-right; experimental; PMID:30270044)
- Legionella pneumophila: drrA (Q29ST3; experimental; PMID:20651120)
- Neisseria meningitidis serogroup B (strain ATCC BAA-335 / MC58): NMB0255 (Q7DDR9; experimental; PMID:22266942, PMID:23738009)
- Saccharomyces cerevisiae (strain ATCC 204508 / S288c) (Baker's yeast): FMP40 (Q08968; physiological direction left-to-right; experimental; PMID:30270044)
- Shewanella oneidensis (strain ATCC 700550 / JCM 31522 / CIP 106686 / LMG 19005 / NCIMB 14063 / MR-1): fic (Q8E9K5; experimental; PMID:23738009); mntA (Q8ECH7; experimental; PMID:33045733); ydiU (Q8EJX6; by sequence model)
- Thermococcus cleftensis: mntA (I3ZRF1; experimental; PMID:33045733)
- Vibrio parahaemolyticus serotype O3:K6 (strain RIMD 2210633): vopS (Q87P32; experimental; PMID:19039103, PMID:20410310); ydiU (Q87R88; by sequence model)
- Aedes aegypti (Yellowfever mosquito) (Culex aegypti): AAEL005383 (Q17A75; by similarity)
- Aeromonas hydrophila subsp. hydrophila (strain ATCC 7966 / DSM 30187 / BCRC 13018 / CCUG 14551 / JCM 1027 / KCTC 2358 / NCIMB 9240 / NCTC 8049): ydiU (A0KQK0; by sequence model)
- Aeromonas salmonicida (strain A449): ydiU (A4SHK8; by sequence model)
- Agrobacterium fabrum (strain C58 / ATCC 33970) (Agrobacterium tumefaciens (strain C58)): ydiU (Q8UGU0; by sequence model)
- Albidiferax ferrireducens (strain ATCC BAA-621 / DSM 15236 / T118) (Rhodoferax ferrireducens): ydiU (Q21VU1; by sequence model)
- Alcanivorax borkumensis (strain ATCC 700651 / DSM 11573 / NCIMB 13689 / SK2): ydiU (Q0VLS6; by sequence model)
- Aliivibrio fischeri (strain ATCC 700601 / ES114) (Vibrio fischeri): ydiU (Q5E3Y2; by sequence model)
- Aliivibrio fischeri (strain MJ11) (Vibrio fischeri): ydiU (B5FG68; by sequence model)
- Aliivibrio salmonicida (strain LFI1238) (Vibrio salmonicida (strain LFI1238)): ydiU (B6EIM5; by sequence model)
- Alkalilimnicola ehrlichii (strain ATCC BAA-1101 / DSM 17681 / MLHE-1): ydiU (Q0A9T9; by sequence model)
- Alkaliphilus metalliredigens (strain QYMF): ydiU (A6TPX1; by sequence model)
- Anoxybacillus flavithermus (strain DSM 21510 / WK1): ydiU (B7GIH1; by sequence model)
- Aquifex aeolicus (strain VF5): aq_aa38 (O66426)
- Aromatoleum aromaticum (strain DSM 19018 / LMG 30748 / EbN1) (Azoarcus sp. (strain EbN1)): ydiU (Q5NYD9; by sequence model)
- Azoarcus olearius: ydiU (A1K5T6; by sequence model)
- Azotobacter vinelandii (strain DJ / ATCC BAA-1303): ydiU (C1DHP3; by sequence model)
- Bacillus anthracis: ydiU (Q81YI0; by sequence model)
- Bacillus anthracis (strain A0248): ydiU (C3P3V9; by sequence model)
- Bacillus anthracis (strain CDC 684 / NRRL 3495): ydiU (C3LAB5; by sequence model)
- Bacillus cereus (strain 03BB102): ydiU (C1EME8; by sequence model)
- Bacillus cereus (strain AH187): ydiU (B7HZ82; by sequence model)
- Bacillus cereus (strain AH820): ydiU (B7JH71; by sequence model)
- Bacillus cereus (strain ATCC 10987 / NRS 248): ydiU (Q733Y5; by sequence model)
- Bacillus cereus (strain ATCC 14579 / DSM 31 / CCUG 7414 / JCM 2152 / NBRC 15305 / NCIMB 9373 / NCTC 2599 / NRRL B-3711): ydiU (Q813A5; by sequence model)
- Bacillus cereus (strain B4264): ydiU (B7H8P4; by sequence model)
- Bacillus cereus (strain G9842): ydiU (B7IQN3; by sequence model)
- Bacillus cereus (strain Q1): ydiU (B9ITN8; by sequence model)
- Bacillus cereus (strain ZK / E33L): ydiU (Q637V9; by sequence model)
- Bacillus cytotoxicus (strain DSM 22905 / CIP 110041 / 391-98 / NVH 391-98): ydiU (A7GQQ6; by sequence model)
- Bacillus mycoides (strain KBAB4) (Bacillus weihenstephanensis): ydiU (A9VNN2; by sequence model)
- Bacillus thuringiensis (strain Al Hakam): ydiU (A0RGR8; by sequence model)
- Bacillus thuringiensis subsp. konkukian (strain 97-27): ydiU (Q6HFT0; by sequence model)
- Bordetella avium (strain 197N): ydiU (Q2KYJ8; by sequence model)
- Bordetella bronchiseptica (strain ATCC BAA-588 / NCTC 13252 / RB50) (Alcaligenes bronchisepticus): ydiU (Q7WKJ9; by sequence model)
- Bordetella parapertussis (strain 12822 / ATCC BAA-587 / NCTC 13253): ydiU (Q7W954; by sequence model)
- Bordetella pertussis (strain Tohama I / ATCC BAA-589 / NCTC 13251): ydiU (Q7VZ47; by sequence model)
- Bordetella petrii (strain ATCC BAA-461 / DSM 12804 / CCUG 43448 / CIP 107267 / Se-1111R): ydiU (A9IT50; by sequence model)
- Bradyrhizobium diazoefficiens (strain JCM 10833 / BCRC 13528 / IAM 13628 / NBRC 14792 / USDA 110): ydiU (Q89MQ0; by sequence model)
- Bradyrhizobium sp. (strain BTAi1 / ATCC BAA-1182): ydiU (A5EIE5; by sequence model)
- Bradyrhizobium sp. (strain ORS 278): ydiU (A4YTC3; by sequence model)
- Brevibacillus brevis (strain 47 / JCM 6285 / NBRC 100599): ydiU (C0ZD92; by sequence model)
- Burkholderia ambifaria (strain ATCC BAA-244 / DSM 16087 / CCUG 44356 / LMG 19182 / AMMD) (Burkholderia cepacia (strain AMMD)): ydiU (Q0BEH1; by sequence model)
- Burkholderia ambifaria (strain MC40-6): ydiU (B1YRN5; by sequence model)
- Burkholderia cenocepacia (strain ATCC BAA-245 / DSM 16553 / LMG 16656 / NCTC 13227 / J2315 / CF5610) (Burkholderia cepacia (strain J2315)): ydiU (B4EBK8; by sequence model)
- Burkholderia cenocepacia (strain HI2424): ydiU (A0K832; by sequence model)
- Burkholderia lata (strain ATCC 17760 / DSM 23089 / LMG 22485 / NCIMB 9086 / R18194 / 383): ydiU (Q39FG3; by sequence model)
- Burkholderia mallei (strain ATCC 23344): ydiU (Q62JM7; by sequence model)
- Burkholderia mallei (strain NCTC 10229): ydiU (A2SBI7; by sequence model)
- Burkholderia multivorans (strain ATCC 17616 / 249): ydiU (A9AJS7; by sequence model)
- Burkholderia orbicola (strain AU 1054): ydiU (Q1BH70; by sequence model)
- Burkholderia orbicola (strain MC0-3): ydiU (B1JTT5; by sequence model)
- Burkholderia pseudomallei (strain 1106a): ydiU (A3NW79; by sequence model)
- Burkholderia pseudomallei (strain 1710b): ydiU (Q3JRF1; by sequence model)
- Burkholderia pseudomallei (strain K96243): ydiU (Q63V22; by sequence model)
- Burkholderia thailandensis (strain ATCC 700388 / DSM 13276 / CCUG 48851 / CIP 106301 / E264): ydiU (Q2SWN8; by sequence model)
- Burkholderia vietnamiensis (strain G4 / LMG 22486) (Burkholderia cepacia (strain R1808)): ydiU (A4JEZ0; by sequence model)
- Caenorhabditis briggsae: fic-1 (A8X181; by similarity)
- Caenorhabditis elegans: fic-1 (Q23544; by similarity)
- Cereibacter sphaeroides (strain ATCC 17023 / DSM 158 / JCM 6121 / CCUG 31486 / LMG 2827 / NBRC 12203 / NCIMB 8253 / ATH 2.4.1.) (Rhodobacter sphaeroides): ydiU (Q3J3V1; by sequence model)
- Cereibacter sphaeroides (strain ATCC 17025 / ATH 2.4.3) (Rhodobacter sphaeroides): ydiU (A4WTS8; by sequence model)
- Cereibacter sphaeroides (strain ATCC 17029 / ATH 2.4.9) (Rhodobacter sphaeroides): ydiU (A3PII0; by sequence model)
- Cereibacter sphaeroides (strain KD131 / KCTC 12085) (Rhodobacter sphaeroides): ydiU (B9KQ40; by sequence model)
- Chromobacterium violaceum (strain ATCC 12472 / DSM 30191 / JCM 1249 / CCUG 213 / NBRC 12614 / NCIMB 9131 / NCTC 9757 / MK): ydiU (Q7NX94; by sequence model)
- Chromohalobacter israelensis (strain ATCC BAA-138 / DSM 3043 / CIP 106854 / NCIMB 13768 / 1H11) (Chromohalobacter salexigens): ydiU (Q1QUL6; by sequence model)
- Clostridium beijerinckii (strain ATCC 51743 / NCIMB 8052) (Clostridium acetobutylicum): ydiU (A6LWD4; by sequence model)
- Clostridium botulinum (strain 657 / Type Ba4): ydiU (C3KTA3; by sequence model)
- Clostridium botulinum (strain ATCC 19397 / Type A): ydiU (A7FT79; by sequence model)
- Clostridium botulinum (strain Alaska E43 / Type E3): ydiU (B2V536; by sequence model)
- Clostridium botulinum (strain Eklund 17B / Type B): ydiU (B2TJM9; by sequence model)
- Clostridium botulinum (strain Hall / ATCC 3502 / NCTC 13319 / Type A): ydiU (A5I133; by sequence model)
- Clostridium botulinum (strain Kyoto / Type A2): ydiU (C1FKS1; by sequence model)
- Clostridium botulinum (strain Langeland / NCTC 10281 / Type F): ydiU (A7GCN5; by sequence model)
- Clostridium botulinum (strain Loch Maree / Type A3): ydiU (B1KZF5; by sequence model)
- Clostridium botulinum (strain Okra / Type B1): ydiU (B1IJ78; by sequence model)
- Clostridium perfringens (strain 13 / Type A): ydiU (Q06373; by sequence model)
- Clostridium perfringens (strain ATCC 13124 / DSM 756 / JCM 1290 / NCIMB 6125 / NCTC 8237 / Type A): ydiU (Q0TV32; by sequence model)
- Clostridium perfringens (strain SM101 / Type A): ydiU (Q0SWV5; by sequence model)
- Colwellia psychrerythraea (strain 34H / ATCC BAA-681) (Vibrio psychroerythus): ydiU (Q47WD4; by sequence model)
- Corynebacterium efficiens (strain DSM 44549 / YS-314 / AJ 12310 / JCM 11189 / NBRC 100395): ydiU (Q8FP92; by sequence model)
- Corynebacterium glutamicum (strain ATCC 13032 / DSM 20300 / JCM 1318 / BCRC 11384 / CCUG 27702 / LMG 3730 / NBRC 12168 / NCIMB 10025 / NRRL B-2784 / 534): ydiU (Q8NP26; by sequence model)
- Corynebacterium glutamicum (strain R): ydiU (A4QF06; by sequence model)
- Cricetulus griseus (Chinese hamster) (Cricetulus barabensis griseus): FICD (A0A061I403; by similarity)
- Cronobacter sakazakii (strain ATCC BAA-894) (Enterobacter sakazakii): ydiU (A7MNZ6; by sequence model)
- Culex quinquefasciatus (Southern house mosquito) (Culex pungens): CPIJ001789 (B0W429; by similarity)
- Cupriavidus metallidurans (strain ATCC 43123 / DSM 2839 / NBRC 102507 / CH34) (Ralstonia metallidurans): ydiU (Q1LM83; by sequence model)
- Cupriavidus pinatubonensis (strain JMP 134 / LMG 1197) (Cupriavidus necator (strain JMP 134)): ydiU (Q472B7; by sequence model)
- Cytophaga hutchinsonii (strain ATCC 33406 / DSM 1761 / CIP 103989 / NBRC 15051 / NCIMB 9469 / D465): ydiU (Q11T54; by sequence model)
- Danio rerio (Zebrafish) (Brachydanio rerio): selenoo1 (Q1LVN8; by similarity); ficd (Q6ZM51)
- Dechloromonas aromatica (strain RCB): ydiU (Q478G7; by sequence model)
- Desulfotalea psychrophila (strain LSv54 / DSM 12343): ydiU (Q6AIT0; by sequence model)
- Dinoroseobacter shibae (strain DSM 16493 / NCIMB 14021 / DFL 12): ydiU (A8LHV2; by sequence model)
- Drosophila ananassae (Fruit fly): GF14521 (B3MK83; by similarity)
- Drosophila erecta (Fruit fly): GG10411 (B3N5J3; by similarity)
- Drosophila grimshawi (Hawaiian fruit fly) (Idiomyia grimshawi): GH10751 (B4JBN5; by similarity)
- Drosophila melanogaster (Fruit fly): Fic (Q8SWV6; by similarity)
- Drosophila mojavensis (Fruit fly): GI11595 (B4KFW6; by similarity)
- Drosophila persimilis (Fruit fly): GL25530 (B4GJC1; by similarity)
- Drosophila pseudoobscura pseudoobscura (Fruit fly): GA21854 (Q29JP8; by similarity)
- Drosophila sechellia (Fruit fly): GM18629 (B4I1V5; by similarity)
- Drosophila simulans (Fruit fly): GD23409 (B4Q4M7; by similarity)
- Drosophila virilis (Fruit fly): GJ12914 (B4LQT7; by similarity)
- Drosophila willistoni (Fruit fly): GK14760 (B4MUQ2; by similarity)
- Drosophila yakuba (Fruit fly): GE13868 (B4P0E1; by similarity)
- Ectopseudomonas mendocina (strain ymp) (Pseudomonas mendocina): ydiU (A4XPR2; by sequence model)
- Enterobacter sp. (strain 638): ydiU (A4W9N5; by sequence model)
- Erwinia tasmaniensis (strain DSM 17950 / CFBP 7177 / CIP 109463 / NCPPB 4357 / Et1/99): ydiU (B2VEL5; by sequence model)
- Escherichia coli (strain 55989 / EAEC): ydiU (B7L6H9; by sequence model)
- Escherichia coli (strain ATCC 8739 / DSM 1576 / NBRC 3972 / NCIMB 8545 / WDCM 00012 / Crooks): ydiU (B1IQ50; by sequence model)
- Escherichia coli (strain K12 / DH10B): ydiU (B1XG13; by sequence model)
- Escherichia coli (strain K12 / MC4100 / BW2952): ydiU (C4ZYG8; by sequence model)
- Escherichia coli (strain SE11): ydiU (B6I8R1; by sequence model)
- Escherichia coli (strain SMS-3-5 / SECEC): ydiU (B1LE24; by sequence model)
- Escherichia coli (strain UTI89 / UPEC): ydiU (Q1RB89; by sequence model)
- Escherichia coli O127:H6 (strain E2348/69 / EPEC): ydiU (B7US45; by sequence model)
- Escherichia coli O139:H28 (strain E24377A / ETEC): ydiU (A7ZMH3; by sequence model)
- Escherichia coli O157:H7: ydiU (Q8X5W3; by sequence model)
- Escherichia coli O157:H7 (strain EC4115 / EHEC): ydiU (B5YPZ4; by sequence model)
- Escherichia coli O17:K52:H18 (strain UMN026 / ExPEC): ydiU (B7N544; by sequence model)
- Escherichia coli O1:K1 / APEC: ydiU (A1ABP2; by sequence model)
- Escherichia coli O45:K1 (strain S88 / ExPEC): ydiU (B7MAR7; by sequence model)
- Escherichia coli O6:H1 (strain CFT073 / ATCC 700928 / UPEC): ydiU (Q8FH30; by sequence model)
- Escherichia coli O6:K15:H31 (strain 536 / UPEC): ydiU (Q0THC2; by sequence model)
- Escherichia coli O7:K1 (strain IAI39 / ExPEC): ydiU (B7NTS5; by sequence model)
- Escherichia coli O81 (strain ED1a): ydiU (B7MVI5; by sequence model)
- Escherichia coli O9:H4 (strain HS): ydiU (A8A0P8; by sequence model)
- Escherichia fergusonii (strain ATCC 35469 / DSM 13698 / CCUG 18766 / IAM 14443 / JCM 21226 / LMG 7866 / NBRC 102419 / NCTC 12128 / CDC 0568-73): ydiU (B7LQ82; by sequence model)
- Exiguobacterium sp. (strain ATCC BAA-1283 / AT1b): ydiU (C4L4K4; by sequence model)
- Flavobacterium johnsoniae (strain ATCC 17061 / DSM 2064 / JCM 8514 / BCRC 14874 / CCUG 350202 / NBRC 14942 / NCIMB 11054 / UW101) (Cytophaga johnsonae): ydiU (A5FG48; by sequence model)
- Gemmatimonas aurantiaca (strain DSM 14586 / JCM 11422 / NBRC 100505 / T-27): ydiU (C1AED7; by sequence model)
- Geobacillus kaustophilus (strain HTA426): ydiU (Q5L2V9; by sequence model)
- Gloeobacter violaceus (strain ATCC 29082 / PCC 7421): ydiU (Q7NN18; by sequence model)
- Haemophilus influenzae (strain ATCC 51907 / DSM 11121 / KW20 / Rd): mntA (P43933; by similarity); HI_0977 (P44088)
- Hahella chejuensis (strain KCTC 2396): ydiU (Q2SAE6; by sequence model)
- Halalkalibacterium halodurans (strain ATCC BAA-125 / DSM 18197 / FERM 7344 / JCM 9153 / C-125) (Bacillus halodurans): ydiU (Q9K5Z6; by sequence model)
- Herminiimonas arsenicoxydans: ydiU (A4G5V4; by sequence model)
- Hydrogenovibrio crunogenus (strain DSM 25203 / XCL-2) (Thiomicrospira crunogena): ydiU (Q31E14; by sequence model)
- Jannaschia sp. (strain CCS1): ydiU (Q28RE3; by sequence model)
- Klebsiella pneumoniae subsp. pneumoniae (strain ATCC 700721 / MGH 78578): ydiU (A6TAH1; by sequence model)
- Klebsiella variicola (strain 342) (Klebsiella pneumoniae): ydiU (B5XQE2; by sequence model)
- Lachnoclostridium phytofermentans (strain ATCC 700394 / DSM 18823 / ISDg) (Clostridium phytofermentans): ydiU (A9KM34; by sequence model)
- Legionella pneumophila subsp. pneumophila (strain Philadelphia 1 / ATCC 33152 / DSM 7513): drrA (Q5ZSQ3)
- Maridesulfovibrio salexigens (strain ATCC 14822 / DSM 2638 / NCIMB 8403 / VKM B-1763) (Desulfovibrio salexigens): ydiU (C6C1K6; by sequence model)
- Marinomonas sp. (strain MWYL1): ydiU (A6VX63; by sequence model)
- Methanocaldococcus jannaschii (strain ATCC 43067 / DSM 2661 / JAL-1 / JCM 10045 / NBRC 100440) (Methanococcus jannaschii): MJ0126 (Q57590; by similarity); MJ0128 (Q57592; by similarity); MJ0141 (Q57606; by similarity); MJ0435 (Q57877; by similarity); MJ0604 (Q58021; by similarity); MJ1215 (Q58612; by similarity); MJ1217 (Q58614; by similarity); MJ1305 (Q58701; by similarity); MJ1379 (Q58774; by similarity); MJ1547 (Q58942; by similarity)
- Methylobacillus flagellatus (strain ATCC 51484 / DSM 6875 / VKM B-1610 / KT): ydiU (Q1H0D2; by sequence model)
- Methylococcus capsulatus (strain ATCC 33009 / NCIMB 11132 / Bath): ydiU (Q60B95; by sequence model)
- Methylorubrum extorquens (strain CM4 / NCIMB 13688) (Methylobacterium extorquens): ydiU (B7KWN1; by sequence model)
- Methylorubrum extorquens (strain PA1) (Methylobacterium extorquens): ydiU (A9W9J2; by sequence model)
- Methylorubrum populi (strain ATCC BAA-705 / NCIMB 13946 / BJ001) (Methylobacterium populi): ydiU (B1ZBT6; by sequence model)
- Moritella marina (Vibrio marinus): ydiU (Q9RA11; by sequence model)
- Mus musculus (Mouse): Ficd (Q8BIX9; by similarity); Selenoo (Q9DBC0; by similarity)
- Mycobacterium sp. (strain JLS): ydiU (A3Q868; by sequence model)
- Mycobacterium sp. (strain KMS): ydiU (A1UNS0; by sequence model)
- Mycobacterium sp. (strain MCS): ydiU (Q1B1D0; by sequence model)
- Mycolicibacterium paratuberculosis (strain ATCC BAA-968 / K-10) (Mycobacterium paratuberculosis): ydiU (Q73V62; by sequence model)
- Mycolicibacterium smegmatis (strain ATCC 700084 / mc(2)155) (Mycobacterium smegmatis): ydiU (A0QV47; by sequence model)
- Myxococcus xanthus (strain DK1622): ydiU (Q1DDZ9; by sequence model)
- Nematostella vectensis (Starlet sea anemone): v1g194069 (A7SVT1; by similarity)
- Nitrobacter hamburgensis (strain DSM 10229 / NCIMB 13809 / X14): ydiU (Q1QJ74; by sequence model)
- Nitrobacter winogradskyi (strain ATCC 25391 / DSM 10237 / CIP 104748 / NCIMB 11846 / Nb-255): ydiU (Q3SU34; by sequence model)
- Nitrosococcus oceani (strain ATCC 19707 / BCRC 17464 / JCM 30415 / NCIMB 11848 / C-107): ydiU (Q3JD89; by sequence model)
- Nitrosospira multiformis (strain ATCC 25196 / NCIMB 11849 / C 71): ydiU (Q2Y8V8; by sequence model)
- Nostoc punctiforme (strain ATCC 29133 / PCC 73102): ydiU (B2J918; by sequence model)
- Nostoc sp. (strain PCC 7120 / SAG 25.82 / UTEX 2576): ydiU (Q8YT50; by sequence model)
- Paenarthrobacter aurescens (strain TC1): ydiU (A1R9J0; by sequence model)
- Paraburkholderia phytofirmans (strain DSM 17436 / LMG 22146 / PsJN) (Burkholderia phytofirmans): ydiU (B2T421; by sequence model)
- Paraburkholderia xenovorans (strain LB400): ydiU (Q13YZ6; by sequence model)
- Pectobacterium atrosepticum (strain SCRI 1043 / ATCC BAA-672) (Erwinia carotovora subsp. atroseptica): ydiU (Q6D646; by sequence model)
- Pectobacterium carotovorum subsp. carotovorum (strain PC1): ydiU (C6DKP3; by sequence model)
- Pelagibacter ubique (strain HTCC1062): ydiU (Q4FMU2; by sequence model)
- Photobacterium profundum (strain SS9): ydiU (Q6LQK3; by sequence model)
- Polaromonas sp. (strain JS666 / ATCC BAA-500): ydiU (Q12AE5; by sequence model)
- Pseudarthrobacter chlorophenolicus (strain ATCC 700700 / DSM 12829 / CIP 107037 / JCM 12360 / KCTC 9906 / NCIMB 13794 / A6) (Arthrobacter chlorophenolicus): ydiU (B8H9H0; by sequence model)
- Pseudoalteromonas atlantica (strain T6c / ATCC BAA-1087): ydiU (Q15NS9; by sequence model)
- Pseudoalteromonas translucida (strain TAC 125): ydiU (Q3IJ32; by sequence model)
- Pseudomonas aeruginosa (strain ATCC 15692 / DSM 22644 / CIP 104116 / JCM 14847 / LMG 12228 / 1C / PRS 101 / PAO1): ydiU (Q9HUE6; by sequence model)
- Pseudomonas aeruginosa (strain LESB58): ydiU (B7V3B6; by sequence model)
- Pseudomonas aeruginosa (strain UCBPP-PA14): ydiU (Q02EZ4; by sequence model)
- Pseudomonas entomophila (strain DSM 28517 / CCUG 61470 / CECT 7985 / L48): ydiU (Q1IG73; by sequence model)
- Pseudomonas fluorescens (strain ATCC BAA-477 / NRRL B-23932 / Pf-5): ydiU (Q4KJF3; by sequence model)
- Pseudomonas fluorescens (strain Pf0-1): ydiU (Q3KJ68; by sequence model)
- Pseudomonas fluorescens (strain SBW25): ydiU (C3KBV5; by sequence model)
- Pseudomonas paraeruginosa (strain DSM 24068 / PA7) (Pseudomonas aeruginosa (strain PA7)): ydiU (A6VDE4; by sequence model)
- Pseudomonas putida (strain ATCC 47054 / DSM 6125 / CFBP 8728 / NCIMB 11950 / KT2440): ydiU (Q88CW2; by sequence model)
- Pseudomonas putida (strain ATCC 700007 / DSM 6899 / JCM 31910 / BCRC 17059 / LMG 24140 / F1): ydiU (A5WAA1; by sequence model)
- Pseudomonas putida (strain GB-1): ydiU (B0KN22; by sequence model)
- Pseudomonas putida (strain W619): ydiU (B1J2K5; by sequence model)
- Pseudomonas savastanoi pv. phaseolicola (strain 1448A / Race 6) (Pseudomonas syringae pv. phaseolicola (strain 1448A / Race 6)): ydiU (Q48P81; by sequence model)
- Pseudomonas syringae pv. syringae (strain B728a): ydiU (Q4ZZ58; by sequence model)
- Pseudomonas syringae pv. tomato (strain ATCC BAA-871 / DC3000): ydiU (Q87VB1; by sequence model)
- Ralstonia nicotianae (strain ATCC BAA-1114 / GMI1000) (Ralstonia solanacearum): ydiU (Q8XYL0; by sequence model)
- Rattus norvegicus (Rat): Ficd (Q6AY47; by similarity)
- Rhizobium etli (strain ATCC 51251 / DSM 11541 / JCM 21823 / NBRC 15573 / CFN 42): ydiU (Q2KAV8; by sequence model)
- Rhizobium etli (strain CIAT 652): ydiU (B3PTN1; by sequence model)
- Rhizobium johnstonii (strain DSM 114642 / LMG 32736 / 3841) (Rhizobium leguminosarum bv. viciae): ydiU (Q1MJK8; by sequence model)
- Rhizobium leguminosarum bv. trifolii (strain WSM2304): ydiU (B5ZUP2; by sequence model)
- Rhizobium meliloti (strain 1021) (Ensifer meliloti) (Sinorhizobium meliloti): ydiU (Q92RB2; by sequence model)
- Rhizobium rhizogenes (strain K84 / ATCC BAA-868) (Agrobacterium radiobacter): ydiU (B9JBH4; by sequence model)
- Rhodococcus jostii (strain RHA1): ydiU (Q0SJ74; by sequence model)
- Rhodopirellula baltica (strain DSM 10527 / NCIMB 13988 / SH1): ydiU (Q7UKT5; by sequence model)
- Rhodopseudomonas palustris (strain ATCC BAA-98 / CGA009): ydiU (Q6N5D5; by sequence model)
- Rhodopseudomonas palustris (strain BisB18): ydiU (Q215P8; by sequence model)
- Rhodopseudomonas palustris (strain BisB5): ydiU (Q135R4; by sequence model)
- Rhodopseudomonas palustris (strain HaA2): ydiU (Q2IX60; by sequence model)
- Rhodopseudomonas palustris (strain TIE-1): ydiU (B3Q9Q2; by sequence model)
- Roseobacter denitrificans (strain ATCC 33942 / OCh 114) (Erythrobacter sp. (strain OCh 114)) (Roseobacter denitrificans): ydiU (Q164E9; by sequence model)
- Ruegeria pomeroyi (strain ATCC 700808 / DSM 15171 / DSS-3) (Silicibacter pomeroyi): ydiU (Q5LQK9; by sequence model)
- Ruegeria sp. (strain TM1040) (Silicibacter sp.): ydiU (Q1GI57; by sequence model)
- Saccharophagus degradans (strain 2-40 / ATCC 43961 / DSM 17024): ydiU (Q21HQ5; by sequence model)
- Salmonella agona (strain SL483): ydiU (B5F7F0; by sequence model)
- Salmonella arizonae (strain ATCC BAA-731 / CDC346-86 / RSK2980): ydiU (A9MEQ9; by sequence model)
- Salmonella choleraesuis (strain SC-B67): ydiU (Q57PU1; by sequence model)
- Salmonella dublin (strain CT_02021853): ydiU (B5FJ96; by sequence model)
- Salmonella enteritidis PT4 (strain P125109): ydiU (B5QVV6; by sequence model)
- Salmonella heidelberg (strain SL476): ydiU (B4TGI2; by sequence model)
- Salmonella newport (strain SL254): ydiU (B4T4P0; by sequence model)
- Salmonella paratyphi A (strain AKU_12601): ydiU (B5BA30; by sequence model)
- Salmonella paratyphi A (strain ATCC 9150 / SARB42): ydiU (Q5PH84; by sequence model)
- Salmonella paratyphi B (strain ATCC BAA-1250 / SPB7): ydiU (A9N229; by sequence model)
- Salmonella paratyphi C (strain RKS4594): ydiU (C0Q635; by sequence model)
- Salmonella schwarzengrund (strain CVM19633): ydiU (B4TUG2; by sequence model)
- Salmonella typhi: ydiU (Q8Z6I8; by sequence model)
- Salmonella typhimurium (strain LT2 / SGSC1412 / ATCC 700720): fic (P20751); ydiU (Q8ZPS5; by similarity)
- Schizosaccharomyces pombe (strain 972 / ATCC 24843) (Fission yeast): SPAC20G4.05c (O13890; physiological direction left-to-right; by similarity)
- Shewanella baltica (strain OS155 / ATCC BAA-1091): ydiU (A3D9W6; by sequence model)
- Shewanella baltica (strain OS185): ydiU (A6WTL7; by sequence model)
- Shewanella baltica (strain OS195): ydiU (A9L650; by sequence model)
- Shewanella baltica (strain OS223): ydiU (B8E8D7; by sequence model)
- Shewanella denitrificans (strain OS217 / ATCC BAA-1090 / DSM 15013): ydiU (Q12JH7; by sequence model)
- Shewanella frigidimarina (strain NCIMB 400): ydiU (Q088P6; by sequence model)
- Shewanella halifaxensis (strain HAW-EB4): ydiU (B0TKD7; by sequence model)
- Shewanella loihica (strain ATCC BAA-1088 / PV-4): ydiU (A3Q9I6; by sequence model)
- Shewanella pealeana (strain ATCC 700345 / ANG-SQ1): ydiU (A8GZ99; by sequence model)
- Shewanella putrefaciens (strain CN-32 / ATCC BAA-453): ydiU (A4YBN4; by sequence model)
- Shewanella sp. (strain ANA-3): ydiU (A0L1Z0; by sequence model)
- Shewanella sp. (strain MR-4): ydiU (Q0HE08; by sequence model)
- Shewanella sp. (strain MR-7): ydiU (Q0I001; by sequence model)
- Shewanella sp. (strain W3-18-1): ydiU (A1RPL0; by sequence model)
- Shigella boydii serotype 18 (strain CDC 3083-94 / BS512): ydiU (B2U355; by sequence model)
- Shigella boydii serotype 4 (strain Sb227): ydiU (Q321G3; by sequence model)
- Shigella flexneri: ydiU (Q83L33; by sequence model)
- Shigella sonnei (strain Ss046): ydiU (Q3Z253; by sequence model)
- Shouchella clausii (strain KSM-K16) (Alkalihalobacillus clausii): ydiU (Q5WIY8; by sequence model)
- Sinorhizobium fredii (strain NBRC 101917 / NGR234): NGR_a02670 (P55548)
- Sphingopyxis alaskensis (strain DSM 13593 / LMG 18877 / RB2256) (Sphingomonas alaskensis): ydiU (Q1GSU5; by sequence model)
- Stutzerimonas stutzeri (strain A1501) (Pseudomonas stutzeri): ydiU (A4VRA3; by sequence model)
- Synechococcus elongatus (strain ATCC 33912 / PCC 7942 / FACHB-805) (Anacystis nidulans R2): ydiU (Q8KPU0; by sequence model)
- Synechococcus sp. (strain ATCC 27144 / PCC 6301 / SAUG 1402/1) (Anacystis nidulans): ydiU (Q5N636; by sequence model)
- Synechocystis sp. (strain ATCC 27184 / PCC 6803 / Kazusa): ydiU (P73436; by sequence model)
- Syntrophotalea carbinolica (strain DSM 2380 / NBRC 103641 / GraBd1) (Pelobacter carbinolicus): ydiU (Q3A7T7; by sequence model)
- Teredinibacter turnerae (strain ATCC 39867 / T7901): ydiU (C5BUK5; by sequence model)
- Thermosynechococcus vestitus (strain NIES-2133 / IAM M-273 / BP-1): ydiU (Q8DIF6; by sequence model)
- Thioalkalivibrio sulfidiphilus (strain HL-EbGR7): ydiU (B8GQ83; by sequence model)
- Thiobacillus denitrificans (strain ATCC 25259 / T1): ydiU (Q3SEY2; by sequence model)
- Tolumonas auensis (strain DSM 9187 / NBRC 110442 / TA 4): ydiU (C4LAV8; by sequence model)
- Trichodesmium erythraeum (strain IMS101): ydiU (Q115Q9; by sequence model)
- Trichormus variabilis (strain ATCC 29413 / PCC 7937) (Anabaena variabilis): ydiU (Q3MED4; by sequence model)
- Variovorax paradoxus (strain S110): ydiU (C5CNS8; by sequence model)
- Vibrio atlanticus (strain LGP32) (Vibrio splendidus (strain Mel32)): ydiU (B7VL54; by sequence model)
- Vibrio campbellii (strain ATCC BAA-1116): ydiU (A7MV92; by sequence model)
- Vibrio cholerae serotype O1 (strain ATCC 39315 / El Tor Inaba N16961): ydiU (Q9KQR7; by sequence model)
- Vibrio vulnificus (strain CMCP6): ydiU (Q8DG12; by sequence model)
- Vibrio vulnificus (strain YJ016): ydiU (Q7MMI2; by sequence model)
- Xanthomonas campestris pv. campestris (strain 8004): ydiU (Q4UVM9; by sequence model)
- Xanthomonas campestris pv. campestris (strain ATCC 33913 / DSM 3586 / NCPPB 528 / LMG 568 / P 25): ydiU (Q8P8F8; by sequence model)
- Xanthomonas campestris pv. campestris (strain B100): ydiU (B0RS12; by sequence model)
- Xanthomonas citri pv. citri (strain 306): ydiU (Q8PJY5; by sequence model)
- Xanthomonas euvesicatoria pv. vesicatoria (strain 85-10) (Xanthomonas campestris pv. vesicatoria): ydiU (Q3BSE3; by sequence model)
- Xanthomonas oryzae pv. oryzae (strain KACC10331 / KXO85): ydiU (Q5GZ99; by sequence model)
- Xanthomonas oryzae pv. oryzae (strain MAFF 311018): ydiU (Q2P2A9; by sequence model)
- Xanthomonas oryzae pv. oryzae (strain PXO99A): ydiU (B2SHR2; by sequence model)
- Xenopus tropicalis (Western clawed frog) (Silurana tropicalis): ficd (B4F6I5; by similarity)
- Xylella fastidiosa (strain 9a5c): ydiU (Q9PA99; by sequence model)
- Xylella fastidiosa (strain Temecula1 / ATCC 700964): ydiU (Q87A39; by sequence model)
- Yersinia pestis (strain Pestoides F): ydiU (A4TIN1; by sequence model)
- Yersinia pseudotuberculosis serotype I (strain IP32953): ydiU (Q66A11; by sequence model)
- Yersinia pseudotuberculosis serotype IB (strain PB1/+): ydiU (B2K5K6; by sequence model)
- Yersinia pseudotuberculosis serotype O:1b (strain IP 31758): ydiU (A7FHI1; by sequence model)
- Yersinia pseudotuberculosis serotype O:3 (strain YPIII): ydiU (B1JJ37; by sequence model)

Literature: PMID:30270044, PMID:20651120, PMID:19362538, PMID:21213248, PMID:20622875

Enzyme classification: EC 2.7.7.108, protein adenylyltransferase
Gene Ontology function: GO:0070733 AMPylase activity
Rhea entry RHEA:54288.
